2-Hydroxy-3-oxopropanoate + Pyruvate <=> 2-Dehydro-3-deoxy-D-glucarate
KEGG reaction R03277

Equation
2-Hydroxy-3-oxopropanoate + Pyruvate <=> 2-Dehydro-3-deoxy-D-glucarate

Compounds
* Pyruvate (C00022, C3H4O3)
* 2-Hydroxy-3-oxopropanoate (C01146, C3H4O4)
* 2-Dehydro-3-deoxy-D-glucarate (C03921, C6H8O7)

Substrate-product pairs
* Pyruvate / 2-Dehydro-3-deoxy-D-glucarate (RC00307)
* 2-Hydroxy-3-oxopropanoate / 2-Dehydro-3-deoxy-D-glucarate (RC00435)

Pathways
* Ascorbate and aldarate metabolism (map00053)
* Metabolic pathways (map01100)

Enzymes
* 2-dehydro-3-deoxyglucarate aldolase (EC 4.1.2.20)

Orthologs
* 2-dehydro-3-deoxyglucarate aldolase (garL, K01630): E. coli garL

Cross-references
* RHEA: 10271
